Pathway: pyridoxal 5'-phosphate biosynthesis
Organism: Haemophilus influenzae (strain PittGG)

Class: Cofactor biosynthesis

Member: Pyridoxal 5'-phosphate synthase subunit PdxS, gene pdxS (CGSHiGG_01915), UniProt A5UF86, EC 4.3.3.6
  aldehydo-D-ribose 5-phosphate + D-glyceraldehyde 3-phosphate + L-glutamine = pyridoxal 5'-phosphate + L-glutamate + phosphate + 3 H2O + H(+) [RHEA:31507]
  Evidence for the pathway: by sequence model
Member: Pyridoxal 5'-phosphate synthase subunit PdxT, gene pdxT (CGSHiGG_01920), UniProt A5UF87, EC 4.3.3.6, 3.5.1.2
  aldehydo-D-ribose 5-phosphate + D-glyceraldehyde 3-phosphate + L-glutamine = pyridoxal 5'-phosphate + L-glutamate + phosphate + 3 H2O + H(+) [RHEA:31507]
  L-glutamine + H2O = L-glutamate + NH4(+) [RHEA:15889]
  Evidence for the pathway: by sequence model
